Organism: Bacillus subtilis 168
Source: DBTBS 4.1

Genes; Synonyms; Direction; Genome position; function, COG ID and conserved groups, where given
opuAA; +; 321013..322269; COG4175E; opuAA-BAC-1 opuAA-BAC-2
opuAB; +; 322271..323119; COG4176E
opuAC; +; 323119..324000; COG2113E; x0189-BAC
Operon evidence: Northern blotting (3.0 kb transcript); genes further upstream or downstream are on the opposite strand
Reference: Kempf B & Bremer E (1995), BSORF
Comments: Northern blotting results in BSORF also show a shorter transcript at opuAC, but too short to represent a monocistronic transcript of the opuAC gene.
Binding factor
Regulation; Location; Absolute position; Binding seq.(cis-element); Experimental evidence
SigA; Promoter; -43:+5; 320909..320956; GATGTTTATAAAGAAATGGTACAGAATAAAAGAGAATATGCTGTTTGT
Kemph B & Bremer E (1995): PE
SigA; Promoter; -47:+5; 320943..320994; AATATGCTGTTTGTGTGGGAAGTTACATAAATGTTACGGTAATAAAGATTGC
Kemph B & Bremer E (1995): PE
Terminator sequence; Absolute position; Position from stop codon; Free energy [kcal/mol]
Downstream of
AAAAAGCAGCCTGTGTCAGGCTGCTTTTTTTGCGTTAAG >>>>>>>> <<<<<<<<
opuAC

Regulated operon: opuAABC
